tris(chloroethyl)phosphate
Salmo salar, Comparative Toxicogenomics Database, MeSH C031324

Tris(chloroethyl)phosphate results in increased expression of mRNA:
- CYP11A1, STAR (PMID 27019041)

Tris(chloroethyl)phosphate results in decreased expression of mRNA:
- PPARA, PPARG (PMID 27484134)

Tris(chloroethyl)phosphate results in decreased expression of protein:
- PPARA, PPARG (PMID 27484134)

Effects on cell and tissue processes:
- tris(chloroethyl)phosphate results in increased lipid catabolic process, in Liver (PMID 27484134)
